Reaction catalysed:
- questin hydroquinone + O2 = demethylsulochrin + 2 H(+)
Rhea reactions: questin hydroquinone + O2 = demethylsulochrin + 2 H(+) (RHEA:86143)
Pathways recorded on its proteins:
- Secondary metabolite biosynthesis (2)

Swiss-Prot proteins (2 in 2 organisms):
- Aspergillus fumigatus (strain ATCC MYA-4609 / CBS 101355 / FGSC A1100 / Af293) (Neosartorya fumigata): tpcI (Q4WQY9)
- Aspergillus terreus (strain NIH 2624 / FGSC A1156): gedK (Q0CCX5)

This is EC 1.13.11.96, questin hydroquinone dioxygenase.
Class: Oxidoreductases (EC 1.-.-.-) > Acting on single donors with incorporation of molecular oxygen (oxygenases). The oxygen incorporated need not be derived from O2 (EC 1.13.-.-) > With incorporation of two atoms of oxygen (EC 1.13.11.-)
Comments:
- The enzyme, characterized from the fungus Aspergillus terreus, cleaves the C-10--C-4a bond of the anthraquinone ring during the biosynthesis of (+)-geodin.
- Formerly EC 1.14.13.43.
